MNXR159474: Lipoteichoic acid synthase LPL specific

Reaction: 16 1 2 diacylglycerol lactis specific + Lipoteichoic acid n16 Lactis specific = Diglucosyl 1 2 diacylglycerol + 16 Phospatidylglycerol Lactis specific
Not balanced or not checked.
Compounds:
- 1 2 diacylglycerol lactis specific (MNXM1091586; biggM:12dgr_LLA)
- Lipoteichoic acid n16 Lactis specific (MNXM1092215; biggM:LTA_LLA)
- Diglucosyl 1 2 diacylglycerol (MNXM1092747; biggM:d12dg_LLA)
- Phospatidylglycerol Lactis specific (MNXM1093946; biggM:pg_LLA)

The same reaction in each source database:
- BiGG LTAS_LLA (Lipoteichoic acid synthase LPL specific): 0.16 1 2 diacylglycerol  lactis specific + 0.01 Lipoteichoic acid  n16  Lactis specific = 0.01 Diglucosyl 1 2 diacylglycerol + 0.16 Phospatidylglycerol  Lactis specific
